MNXR184618: reaction in the MetaNetX namespace

Reaction: diphosphate + AMP = a [PchE non-ribosomal peptide synthase] + ATP + salicylate
Not balanced or not checked.
Compounds:
- diphosphate (MNXM11; chebi:33019), HO7P2, charge -3, SMILES [H]OP(=O)([O-])OP(=O)([O-])[O-]
- AMP (MNXM728294; chebi:456215), C10H12N5O7P, charge -2, SMILES NC1=NC=NC2=C1N=CN2[C@@H]1O[C@H](COP(=O)([O-])[O-])[C@@H](O)[C@H]1O
- a [PchE non-ribosomal peptide synthase] (MNXM12589; metacycM:PchE), C14H25N3O8PS*2, charge -1, SMILES [*]N[C@@H](COP(=O)([O-])OCC(C)(C)[C@@H](O)C(=O)NCCC(=O)NCCS)C([*])=O
- ATP (MNXM3; chebi:30616), C10H12N5O13P3, charge -4, SMILES NC1=NC=NC2=C1N=CN2[C@@H]1O[C@H](COP(=O)([O-])OP(=O)([O-])OP(=O)([O-])[O-])[C@@H](O)[C@H]1O
- salicylate (MNXM730078; chebi:30762), C7H5O3, charge -1, SMILES O=C([O-])C1=C(O)C=CC=C1
EC numbers: 6.2.1.z

The same reaction in each source database:
- ModelSEED rxn42451: ATP + SALC + PchE = PPi + AMP
